Sox13 (MGI:MGI:98361)
Organism: Mus musculus
Type: Gene Ontology causal activity model

Annotated activities:
- Sox13 acts causally upstream of or within regulation of gamma-delta T cell differentiation [direct assay: PMID 21737317]